A biochemical reaction

Equation:
Hydrogen selenide + 6 Oxidized ferredoxin + 3 H2O <=> Selenite + 6 Reduced ferredoxin + 8 H+

Compounds:
- H2O (C00001, H2O)
- H+ (C00080, H)
- Reduced ferredoxin (C00138)
- Oxidized ferredoxin (C00139)
- Hydrogen selenide (C01528, H2Se)
- Selenite (C05684, SeO3)

Substrate-product pairs:
- Hydrogen selenide / Selenite (RC02873)

The reaction described above: Hydrogen-sulfide:ferredoxin oxidoreductase
KEGG reaction R03600

Enzymes:
- assimilatory sulfite reductase (ferredoxin) (EC 1.8.7.1)

Orthologs:
- sulfite reductase (ferredoxin) (sir, K00392): Arabidopsis SIR
